miRNA expression on cellular connectivity and activities with different Toll-like receptor regulation and molecular function of the cellular signaling pathways (A)
MicroRNAome: Potential and Veritable Immunomolecular Therapeutic and Diagnostic Baseline for Lingering Bovine Endometritis. Ayodele Olaolu Oladejo, et al. Front Vet Sci. 2020;7:614054. PMC7785807, F4

miRNA expression on cellular connectivity and activities with different Toll-like receptor regulation and molecular function of the cellular signaling pathways (A). Toll-like receptor intracellular relationship with various microorganism ligands and activated or functional signal pathway with inflammatory cytokine stimulation (B).

Automatic matches of the figure's words to Homo sapiens gene names (unchecked): TLR1, TLR5, TLR7, MYD88, IRAK4, IRAK1, TLR8, TLR3, MIR519E, TRAF6, TBK1, TAB1, TAB2, IRF3, IRF7, MIR212, MIR1263, IL16, CCR3, TLR2, TOLLIP, FADD, IL4, LBP, CD14, TIRAP, CD4, CPO, CTSK
